MNXR185065: adenosylcobalamin/alpha-ribazole phosphatase

Reaction: 5-hydroxybenzimidazole ribotide phosphate (MNXM818816) + H2O (WATER) = 5-hydroxybenzimidazole ribotide (MNXM818824) + phosphate (MNXM9)
Mass and charge balanced.
Compounds:
- 5-hydroxybenzimidazole ribotide phosphate (MNXM818816; metacycM:CPD-20830), C12H13N2O8P, charge -2, SMILES O=P([O-])([O-])OC[C@H]1O[C@H](N2C=NC3=C2C=CC(O)=C3)[C@H](O)[C@@H]1O
- H2O (WATER; mnx:WATER), H2O, charge 0, SMILES [H]O[H]
- 5-hydroxybenzimidazole ribotide (MNXM818824; metacycM:CPD-20841), C12H14N2O5, charge 0, SMILES OC[C@H]1O[C@H](N2C=NC3=C2C=CC(O)=C3)[C@H](O)[C@@H]1O
- phosphate (MNXM9; chebi:43474), HO4P, charge -2, SMILES [H]OP(=O)([O-])[O-]
EC numbers: 3.1.3.73 (adenosylcobalamin/alpha-ribazole phosphatase)

The same reaction in each source database:
- MetaCyc RXN-19313: 5-hydroxybenzimidazole ribotide phosphate + H2O => 5-hydroxybenzimidazole ribotide + phosphate
- ModelSEED rxn43291: H2O + 5-hydroxybenzimidazole ribotide phosphate = Phosphate + (2S,3R,4S,5R)-2-(5-hydroxy-1,3-benzodiazol-1-yl)-5-(hydroxymethyl)oxolane-3,4-diol
